# Dopamine 3-O-sulfate
KEGG compound C13690
Also called: Dopamine 3-sulfate

[Properties]
Formula: C8H11NO5S
Exact mass: 233.0358
Mol weight: 233.24

[Cross-references]
CAS: 51317-41-0
PubChem: 586279
ChEBI: 37946
NIKKAJI: J532.218I
